Organism: Homo sapiens

Regulation collected from pathway and interaction resources:
TP53 (Cellular tumor antigen p53) induces transcription of [this gene product] [ExTRI, NTNU.Curated; PMID 11922394]

Intercellular roles and location: extracellular, intracellular, ligand, receptor, secreted

Target: SEMA3B
Identifier: Q13214
Protein name: Semaphorin-3B